MNXR171809: reaction in the MetaNetX namespace

Reaction: a fatty acid (MNXM1371144) + CO2 (MNXM13) + H2O (WATER) = a (2R)-2-hydroxycarboxylate (MNXM729443) + O2 (MNXM735438)
Not balanced or not checked.

The same reaction in each source database:
- Rhea 62420: a (R)-2-hydroxy fatty acid + O2 = a fatty acid + CO2 + H2O
